prothioconazole
Homo sapiens, Comparative Toxicogenomics Database, MeSH C550005

Prothioconazole results in increased expression of mRNA:
- ADAMTSL4-AS1, ADM2, AKNA, APOL6, ASNS, ASS1, BEST1, CARD9, CTH, DDIT3, DDIT4, EIF4EBP1, EPHA2, FAM86JP, FUT1, GDPD2, GPCPD1, GPT2, ICA1, IFITM3, JPH2, KLF15, LAMP3, LINC00662, LINC01300, LINC01426, LRRC8D, MST1, MST1P2, MT1F, MT2A, MUC1, MYH14, MYRIP, NCCRP1, NUPR1, PARD6A, PCK2, PHKG1, PPIC, PSAT1, RNF128, RNF144B, RWDD2B, S100P, SCNN1A, SH2B3, SH3BP2, SH3TC1, SLC1A4, SLC28A3, SLC34A2, SLC67A1, SLC7A11, SLC7A11-AS1, SRGAP1, SRGAP3, STC2, SYTL1, TH, TMEM52B, TRIB3, TUBE1, ULBP1, VLDLR, VLDLR-AS1 (PMID 35048155)

Prothioconazole results in decreased expression of mRNA:
- ABCA1, ADGRB2, AMH, AR, CCDC78, CCND1, CD37, CDIP1, DLG2, DMPK, GP1BA, HAGHL, HNF1A, ISX, KCNIP2, LCNL1, LINC00668, MYCT1, NOXO1, NPB, NRARP, PHACTR1, RHOB, RHOV, SCN8A, SPHK1, SPTBN5, TMPRSS4, TOR4A, ZNF136, ZNF703 (PMID 35048155)

Prothioconazole results in decreased activity of protein:
- AHR (PMID 25684042)

Prothioconazole results in decreased expression of protein:
- CCND1 (PMID 35048155)

Prothioconazole results in decreased phosphorylation of protein:
- MTOR (PMID 35048155)

Interactions in context:
- [prothioconazole co-treated with terbutylazine co-treated with bitertanol co-treated with cypermethrin co-treated with Malathion] results in increased activity of AHR protein (PMID 25684042)
- prothioconazole inhibits the reaction [Tetrachlorodibenzodioxin results in increased activity of AHR protein] (PMID 25684042)
- EIF4EBP1 protein affects the reaction [prothioconazole results in decreased expression of CCND1 mRNA] (PMID 35048155)
- EIF4EBP1 protein affects the reaction [prothioconazole results in decreased expression of CCND1 protein] (PMID 35048155)
- prothioconazole results in increased expression of and results in decreased phosphorylation of EIF4EBP1 protein (PMID 35048155)

Effects on cell and tissue processes:
- prothioconazole results in increased apoptotic process, in Trophoblasts, Cell Line, Transformed (PMID 35048155)
- prothioconazole results in decreased cell migration, in Trophoblasts, Cell Line, Transformed (PMID 35048155)
- EIF4EBP1 protein affects the reaction [prothioconazole results in decreased cellular metabolic process], in Trophoblasts, Cell Line, Transformed (PMID 35048155)
- prothioconazole results in decreased cellular metabolic process, in Trophoblasts, Cell Line, Transformed (PMID 35048155)
- EIF4EBP1 protein affects the reaction [[prothioconazole affects mitotic cell cycle process] which results in decreased mitotic S phase], in Trophoblasts, Cell Line, Transformed (PMID 35048155)
- EIF4EBP1 protein affects the reaction [[prothioconazole affects mitotic cell cycle process] which results in increased mitotic G1 phase], in Trophoblasts, Cell Line, Transformed (PMID 35048155)
- prothioconazole affects mitotic cell cycle process, in Trophoblasts, Cell Line, Transformed (PMID 35048155)
- [prothioconazole affects mitotic cell cycle process] which affects mitotic G2 phase, in Trophoblasts, Cell Line, Transformed (PMID 35048155)
- [prothioconazole affects mitotic cell cycle process] which results in decreased mitotic S phase, in Trophoblasts, Cell Line, Transformed (PMID 35048155)
- [prothioconazole affects mitotic cell cycle process] which results in increased mitotic G1 phase, in Trophoblasts, Cell Line, Transformed (PMID 35048155)
